disulfanidesulfonate = sulfur + thiosulfate
Rhea reaction RHEA:87291

Left side:
- disulfanidesulfonate: CHEBI:747618; formula HO3S3, charge -1
Right side:
- sulfur [sulfur atom]: CHEBI:26833; formula S, charge 0; SMILES [S]
- thiosulfate [trioxidosulfanidosulfate(1−)]: CHEBI:33542; formula HO3S2, charge -1; SMILES O=S(=O)([O-])S
Status: approved, chemically balanced.
Cross-references: MetaCyc RXN-25182
Comment: RHEA:87291 part of RHEA:13541 This reaction can occur spontaneously

Literature: PMID:14717695, PMID:21747790, PMID:17904676
